Regulon: SDS3 regulon
Species: Saccharomyces cerevisiae S288c
Database: YEASTRACT+
Systematic name: YIL084C
Product: Sds3p
Targets: 626 genes: 0 with DNA binding evidence, 626 with expression evidence, 0 with both
Sign: positive means that the factor raises the gene's expression

Microarray analysis - WT vs TF Deletion (indirect evidence; Reimand 2010, PMID 20385592). Strain BY4741; S288C; R1158. Condition: Standard YPD conditions Dataset ewxtracted from The Longhorn Array Database (LAD). Transcription factor gene deletion. Genes negatively regulated (320):
YBR090C, TIM12, PHO5, CBP6, YSY6, YBR178W, RPS9B, RPL21A, MIC12, MRPL37, MRPL27, PHO89, HMLALPHA2, KRR1, FYV5, CWH36, MRPL32, RIM1, RPS14A, MATALPHA2, YCR043C, TAH1, YCR087W, YCR087C-A, YDL241W,
RPL35A, RPL41A, RPL35B, RPL41B, RPP1B, HNT1, EXP1, RPS16B, RPP1A, RPL31A, COX9, RPS29B, STP4, ENA5, BAP3, RPS13, SED1, SSS1, MRPL1, INO2, RUB1, RPA14, TAF10, CPP2, HTB1,
HTA1, PMP3, PHM6, TIM11, KEI1, ATP17, LSM6, RPP2B, HPT1, RRP17, YDR417C, RPL12B, RPS17B, RPS18A, RPL27B, RPL12A, HYP2, SNU13, MNN1, NOP16, SBH2, MIG3, ERG28, RSM18, RPL34A,
HMF1, VTC1, RPS24A, RAD51, RPL23B, RPS26B, LSM5, CAF16, SMX2, LOC1, RPL29, CDC26, KGD4, BOL2, RPS26A, YGL188C, COX4, MND1, ATG1, RPL28, YGL102C, KXD1, RPL24A, RPL30, CGR1,
VMA7, RPS25A, POP6, RPL26B, ACB1, SPT4, YGR064W, SLX9, RPL11B, RPS23A, YGR139W, ECL1, RPL24B, YGR182C, RPS20, RPL14B, QCR10, TIM10, RPL27A, RPS27B, NOP10, GAR1, FUR1, SPL2, RPL42B,
RPC10, MPC2, SOL3, YHR214W, CSS1, RPL40A, RPL16A, RRT14, QDR2, RPS24B, RPL34B, HIS6, SNL1, SEC11, VTH2, RPS14B, RPS22A, BUD19, QCR8, SNA3, RPS21B, ALB1, YJL017W, YJR018W, YJR023C,
ANB1, CYC1, RPA12, RPL43B, TIM8, URA1, ACP1, KDX1, RPS27A, MRPL31, TMA19, RPL14A, RQT4, RPS21A, RPL40B, EMC6, COX17, RLP24, SDO1, TRX1, FCF2, RPL22A, BUD28, FYV7, BUD20,
YLR125W, SMD3, RPS31, UPS2, YLR171W, RPL37A, YKE2, QRI5, NDL1, TMA7, RPS28B, SMD2, RPS30A, YLR294C, ATP14, YLR297W, YHC1, YLR302C, MET17, RPL38, RPS25B, RPL26A, GRX8, RPS22B, RPS29A,
CCW14, COX8, RPL31B, ATP18, BET5, RPL6A, SML1, RPS17A, APT1, MRPL39, RCH1, IMP2, YMR084W, PKR1, JLP2, CIN4, NDE1, YIM2, YMR193C-A, RPL36A, HFA1, MRPL44, RPS10B, RPL20A, COX7,
TIF11, SAP30, MRPL33, RPS19B, SUI1, RPL42A, YNL150W, PGA2, LSM7, FPR1, YNL114C, RPS7B, IMP4, TOM7, RPL9B, YIP3, YNL043C, HHF2, KTR5, PRP2, MPP6, HUB1, TRM112, YNR066C, HPF1,
NOP8, RIB4, RPL25, SMF1, RPS19A, RPL18A, INO4, ATP19, RPS15, RPP2A, RPB11, IZH2, HSP10, TOM6, RPS30B, HIS3, YOR203W, RPB10, ODC2, RPB8, RPL33B, TMA16, CAF20, RPS10A, RRS1,
RPL20B, RPS12, ATP15, YAH1, RPL36B, VMA11, RPL1A, NIP7, ETL1, RPL33A, YPL142C, NOG1, RPS6A, YPL088W, RPS9A, RPL21B, SUR1, OAZ1, ELC1, EGD1, ATP20, RPL43A, YPR044C, MCM16, YPR050C,
YPR053C, YPR063C, ECM1, BOL3, YAL045C, GCV3, CYC3, YAR066W, YAR068W, RPL32, MRP21, RPL23A, YBL028C, LSM2, HTA2, HHF1, RPS11B, ECM8, RPL19A, PRY3

Microarray analysis - WT vs TF Deletion (indirect evidence; Reimand 2010, PMID 20385592). Strain BY4741; S288C; R1158. Condition: Standard YPD conditions Dataset ewxtracted from The Longhorn Array Database (LAD). Transcription factor gene deletion. Genes positively regulated (306):
CCZ1, ICS2, AMN1, TOS1, KTR4, BIT2, HSM3, VBA2, FUS1, PGS1, YCR018C-A, AAD3, BRE4, HO, GCS1, CWC2, GLE1, HEM3, PAR32, GLT1, PUS9, PTC1, GAL3, YDR034C-A, STE5,
YDR109C, ARO1, SAC3, YDR239C, BUD26, YDR262W, GIC2, YDR340W, MOR1, STE14, MFA1, PAU10, HAT2, RIP1, GTT3, TIR1, YER066C-A, AST2, YER138W-A, YER181C, YRF1-2, YFL068W, YFL067W, SNO3, SNZ3,
OTU1, GYP8, STE2, YFR006W, YGL193C, IME4, AMS1, CEG1, MON1, NUP145, PYC1, YGL039W, AGA2, RME1, SRB5, YGR122C-A, YGR153W, TNA1, SAY1, SCW4, YHL050C, MCO14, TCD1, GPA1, ARG4,
YHR054C, PCL5, STE12, YHR145C, CRP1, YHR219W, AXL2, PRM5, SDS3, FIS1, YIL060W, YIL059C, BAR1, YIL014C-A, PIR5, LSM1, MTC1, BNA1, RBH2, KCH1, STE18, BAT2, AAD10, YKL223W, YKL222C,
FRE2, SRY1, JEN1, STE6, FAT3, ASH1, DCW1, YKR012C, PRY2, UTH1, TGL4, PTR2, SMF3, AFB1, YLR041W, NFG1, MLO50, ERG3, PET309, ICT1, HOG1, YLR126C, YLR152C, YLR177W, MDL1,
ATG26, BNA5, HAP1, NEJ1, MMS22, YLR334C, GAS2, YLR345W, BUD8, SPP382, CNA1, SST2, YRF1-4, YRF1-5, ZDS2, TUB1, PRP39, CAT2, YML003W, VRL1, FMS1, MSN2, YMR046W-A, YMR052C-A, STB2,
FET3, YMR158C-A, DDR48, YMR173W-A, DML1, SCJ1, GAS3, ERG8, HOR7, DSK2, DSS1, YMR304C-A, SCW10, FKS3, YRF1-6, SNO2, SNZ2, VNX1, HXT14, PHA2, TEX1, CUZ1, YNL146W, DMA2, NIS1,
VAC7, MRX15, AGA1, YOL166C, BDS1, ENB1, YOL134C, MCH4, YOL106W, WSC3, NDJ1, PSK2, YOL013W-A, SLG1, TIR2, MSA1, NRT1, UFE1, TGL5, RTC5, YOR131C, SPP2, GAC1, DCI1, STE4,
HES1, YOR248W, OSW1, HUA2, YOR292C, FRT1, REV1, MNE1, GDS1, NDD1, YRF1-7, CLN2, ALG5, MIY2, MRN1, PRM4, FRK1, GCR1, PDR12, DIG1, SWI1, PDH1, YPR002C-A, YPR027C, PUF2,
ROX1, URN1, CUR1, KRE6, GDB1, ERP2, ADE1, YAR062W, YBL113C, YBL107W-A, AST1, FUS3, UTP20, YBR012C, TIP1, TEC1, TOK1, YHC3, YAR009C, YCL019W, YDR034C-C, YDR098C-A, YDR170W-A, YDR210C-C, YDR210W-A,
YDR316W-A, YDR365W-B, YDR365W-A, YER138C, YER137C-A, YER159C-A, YGR038C-A, YAR010C, YGR027W-A, YGR161C-C, YHL009W-B, YIL080W, YJR027W, YJR028W, YJR026W, YLR035C-A, YLR157C-A, YLR227W-A, YLR256W-A, YLR410W-A, YML040W, YMR045C, YNL284C-A, YNL054W-A, YOL103W-B,
YOL103W-A, YOR142W-B, YOR142W-A, YOR192C-A, YOR343W-B, YOR343W-A, YPL257W-A, YPL257W-B, YPL060C-A, YBL005W-A, YBR012W-A, YBL101W-A, YBL101W-B, YBR012W-B, YCL020W, YDR261W-A, YDR261W-B, YFL002W-B, YGR161W-A, YGR161W-B, YHR214C-B, YHR214C-C, YJR029W, YLR410W-B, YML045W-A,
YMR046C, YMR050C, YMR051C, YOR192C-B, YPR158W-B, YIL082W
